lienhwalide D biosynthetic gene cluster (FunBGCs FBGC00783)

Organism: Hypoxylon lienhwacheense MFLUCC 14-1231

Genes, in cluster order
- lwtS (XNP01974.1; 2610 aa, -): polyketide synthase LwtS
- lwtR1 (XNP01975.1; 462 aa, +): FAD-dependent monooxygenase LwtR1
- lwtR2 (XNP01976.1; 464 aa, +): FAD-linked oxidoreductase LwtR2
- lwtR3 (XNP01977.1; 593 aa, -): transcription factor LwtR3
- lwtR4 (XNP01978.1; 340 aa, -): medium-chain dehydrogenase/reductase LwtR4
- lwtR5 (XNP01979.1; 471 aa, +): major facilitator superfamily transporter LwtR5
- lwtR6 (XNP01980.1; 109 aa, -): YciI-like protein LwtR6
- lwtR7 (XNP01981.1; 333 aa, +): 2OG-Fe(II)-dependent dioxygenase LwtR7

References: PMID 40052702